MNXR114466: carbon-monoxide:quinone oxidoreductase

Reaction: CO2 + a quinol = Quinone + CO + H2O
Not balanced or not checked.
EC numbers: 1.2.5.3 (aerobic carbon monoxide dehydrogenase)

The same reaction in each source database:
- KEGG R11168 (carbon-monoxide:quinone oxidoreductase): CO + Quinone + H2O <=> CO2 + Hydroquinone
